SynGO synapse annotation of Rpl38
Organism: Mus musculus
Type: Gene Ontology causal activity model
Rationale: 18/5/2018 Pim rule: NAS_CPLX_1 rationale: Ribosomes are present in the axonal compartment (Fig.1, RL22 used as marker protein using the RiboTag mouse line; electron and fluorescence microscopy) and protein translation is shown to occur in this compartment (PMID:27321671). RL38 is a generally accepted constituent of the ribosome. No functions of RL38 are known independent from the ribosomal complex. Inference to term "ribosome (GO:0005840)" part_of "presynapse (GO:0098793)" is trivial. C_ref CC: SynGO ID #1681 ("presynaptic ribosome") P_inf CC: SynGO ID #634 P_inf CC additional: - Biesemann et al.(2014), PMID:24413018, TableS1, prep:synapse - Bayes et al.(2012), PMID:23071613, TableS1, prep:psd - Distler et al.(2014), PMID:25211037, Table S1, prep:synapse Complex membership: RL38 protein is a fixed member of the 60S ribosomal subunit complex. - Shown in crystal structure (PMID:28138070, see Fig.1, name: el38) - GO annotations to "structural constituent of ribosome (GO:0003735)" (ISO and IEA). Experimental description: Briefly adult mouse brains (2-16 months, 20 animals, 10 g wet weight) were homogenized ... p. 915
Gene products: Rpl38

Annotated activities:
1. activity of Rpl38 [author statement without traceable support: PMID 16452087]
   occurs in: ribosome (part of presynapse) [PMID 16452087]